EC 3.5.1.62: acetylputrescine deacetylase (BRENDA)
Reaction: N-acetylputrescine + H2O = acetate + putrescine
Class: Hydrolases > Acting on carbon-nitrogen bonds, other than peptide bonds > In linear amides
Synonyms: AphA, acetylpolyamine amidohydrolase, AphB, APAH, polyamine deacetylase, APAH1, PA1409, APAH2, PA0321
KEGG pathways: Arginine and proline metabolism

Suzuki, O.; Ishikawa, Y.; Miyazaki, K.; Izu, K.; Matsumoto, T. Acetylputrescine deacetylase from Micrococcus luteus K-11 (1986), Biochim. Biophys. Acta, 882, 140-142.
Organisms: Micrococcus luteus, Micrococcus luteus K-11
Substrates and products: acetylcadaverine + H2O -> acetate + cadaverine (12% of activity compared to acetylputrescine) [Micrococcus luteus, Micrococcus luteus K-11]; N1-acetylspermidine, N1-acetylspermine: no substrates [Micrococcus luteus, Micrococcus luteus K-11]; N-acetylputrescine + H2O -> acetate + putrescine (enzyme induction by N-acetylputrescine) [Micrococcus luteus, Micrococcus luteus K-11]; N8-acetylspermidine + H2O -> acetate + spermidine (85.2% of activity compared to acetylputrescine) [Micrococcus luteus, Micrococcus luteus K-11]
Metals and ions: Fe3+ (1 mM: slight activation) [Micrococcus luteus]; FeCl3 (1 mM: slight activation) [Micrococcus luteus]; Mn2+ (1 mM: slight activation) [Micrococcus luteus]; MnCl2 (1 mM: slight activation) [Micrococcus luteus]; Mg2+ 1 mM: no influence [Micrococcus luteus]
Inhibitors (-): 8-hydroxyquinoline (very slight inhibition, 1 mM: 2% inhibition) [Micrococcus luteus]; Ca2+ (1 mM: 6.2% inhibition) [Micrococcus luteus]; CaCl2 (1 mM: 6.2% inhibition) [Micrococcus luteus]; Cu2+ (1 mM: 74.4% inhibition) [Micrococcus luteus]; CuCl2 (1 mM: 74.4% inhibition) [Micrococcus luteus]; iodoacetamide (very slight inhibition, 1 mM: 2% inhibition) [Micrococcus luteus]; no or very slight inhibition by -SH blocking agents [Micrococcus luteus]; Ni2+ (1 mM: 66.8% inhibition) [Micrococcus luteus]; NiCl2 (1 mM: 66.8% inhibition) [Micrococcus luteus]; p-chloromercuribenzoic acid (very slight inhibition, 1 mM: 2% inhibition) [Micrococcus luteus]
KM: 0.321 mM for N-acetylputrescine [Micrococcus luteus]; 0.377 mM for N8-Acetylspermidine [Micrococcus luteus]
Specific activity: 0.48 µmol/min/mg (substrate: acetylputrescine) [Micrococcus luteus]
Molecular weight: 115000 Da (gel filtration) [Micrococcus luteus]
pH optimum: 8 (substrate: acetylputrescine) [Micrococcus luteus]; 9 (substrate: N8-acetylspermidine) [Micrococcus luteus]
Temperature optimum: 37 °C (assay at) [Micrococcus luteus]
Purification: strain K-11, partial [Micrococcus luteus]

Decroos, C.; Christianson, D.W. Design, synthesis, and evaluation of polyamine deacetylase inhibitors, and high-resolution crystal structures of their complexes with acetylpolyamine amidohydrolase (2015), Biochemistry, 54, 4692-4703 .
Organisms: Mycoplana ramosa
Protein: aphA (Q48935)
Natural substrates and products: acetylcadaverine + H2O -> acetate + cadaverine; acetylputrescine + H2O -> acetate + putrescine; N1-acetylspermidine + H2O -> acetate + spermidine; N1-acetylspermine + H2O -> acetate + spermine; N8-acetylspermidine + H2O -> acetate + spermidine
Substrates and products: BML-KI104 + H2O -> acetate + ? (a commercial acetyllysine-fluorophore substrate. Deacetylation of the acetyllysine-fluorophore substrate is followed by cleavage of the lysine-fluorophore amide bond by a protease developer, resulting in a fluorescence shift); the fluorophore Ac-Arg-His-Lys(Ac)-Lys(Ac)-aminomethylcoumarin is a poor substrate for APAH
Metals and ions: Mg2+ (required); Zn2+ (dependent on)
Inhibitors (-): 5-amino-N-hydroxypentanamide; 5-[(3-aminopropyl)amino]pentane-1-thiol; 6-amino-N-hydroxyhexanamide; 6-[(3-aminopropyl)amino]-N-hydroxyhexanamide; 7-amino-N-hydroxyheptanamide; 7-[(3-aminopropyl)amino]-1,1,1-trifluoroheptan-2-one (AAT, an analogue of N8-acetylspermidine); 8-amino-N-hydroxyoctanamide; design, synthesis, and evaluation of polyamine deacetylase inhibitors, and high-resolution crystal structures of their complexes with acetylpolyamine amidohydrolase, overview
IC50: 0.000068 mM for 7-amino-N-hydroxyheptanamide (pH 8.2, 25°C); 0.00013 mM for 6-amino-N-hydroxyhexanamide (pH 8.2, 25°C); 0.00015 mM for 8-amino-N-hydroxyoctanamide (pH 8.2, 25°C); 0.00017 mM for 5-amino-N-hydroxypentanamide (pH 8.2, 25°C); 0.00027 mM for 7-[(3-aminopropyl)amino]-1,1,1-trifluoroheptan-2-one (pH 8.2, 25°C); 0.00039 mM for 6-[(3-aminopropyl)amino]-N-hydroxyhexanamide (pH 8.2, 25°C); 0.026 mM for 5-[(3-aminopropyl)amino]pentane-1-thiol (pH 8.2, 25°C)
Function: evolution (acetylpolyamine amidohydrolase (APAH) from Mycoplana ramosa is a zinc-dependent polyamine deacetylase that shares approximately 20% amino acid sequence identity with human histone deacetylases); proposed mechanism of APAH, overview. The substrate binding mode is based on the complex of N8-acetylspermidine with the inactive mutant APAH H159A (PDB entry 3Q9C), and the binding of the tetrahedral intermediate is mimicked by the binding of trifluoromethylketone inhibitor 1; physiological function (polyamines are essential aliphatic polycations that bind to nucleic acids and accordingly are involved in a variety of cellular processes. Polyamine function can be regulated by acetylation and deacetylation, just as histone function can be regulated by lysine acetylation and deacetylation)
pH optimum: 8.2 (assay at)
Temperature optimum: 25 °C (assay at)
Crystal structure: purified enzyme in complex with 5 different inhibitors, sitting drop vapor diffusion method, mixing of 500 nl of 5-10 mg/ml of protein in 20 mM Tris, pH 8.0, 50 mM NaCl, 0.01% sodium azide, 0.5-2 mM ZnCl2, and 2.5 mM inhibitor, with 500 nl of precipitant solution containing 0.2 M LiNO3, or KNO3, or LiCL, and 20% w/v PEG 3350, and equilibration against 0.1 ml of precipitant solution reservoir, 2 days, 21°C, X-ray diffraction structure determination and analysis at 1.13-1.42 A resolution
Cloning: recombinant expression of His-tagged enzyme in Escherichia coli BL21(DE3)
Purification: recombinant His-tagged enzyme from Escherichia coli BL21(DE3) by nickel affinity chromatography
Names used: acetylpolyamine amidohydrolase; APAH; polyamine deacetylase

Shinsky, S.A.; Christianson, D.W. Polyamine deacetylase structure and catalysis prokaryotic acetylpolyamine amidohydrolase and eukaryotic HDAC10 (2018), Biochemistry, 57, 3105-3114 .
Organisms: Mycoplana ramosa
Protein: aphA (Q48935)
Substrates and products: acetylpolyamine amidohydrolase (APAH) from Mycoplana ramosa, is a broad-specificity polyamine deacetylase
Metals and ions: Zn2+ (catalytic zinc ion)
Inhibitors (-): 7-[(3-aminopropyl)amino]-1,1,1-trifluoroheptan-2-one (AAT, binds as a tetrahedral gem-diolate to both APAH and HDAC10 (histone 10 deacetylase, EC 3.5.1.48), thereby mimicking the tetrahedral intermediate and its flanking transition states in catalysis)
Function: evolution (the enzyme adopts the characteristic arginase-deacetylase fold and employ a Zn2+-activated water molecule for catalysis. The active sites of HDAC10 (histone 10 deacetylase, EC 3.5.1.48) and APAH are sterically constricted to enforce specificity for long, slender polyamine substrates and exclude bulky peptides and proteins containing acetyl-L-lysine. The quaternary structure, i.e., dimer assembly, provides the steric constriction that directs the polyamine substrate specificity of APAH. Structure and catalytic mechanism of polyamine deacetylases, comparison of HDAC and APAH, overview); nucleophilic attack of Zn2+-bound water at the amide carbonyl group polarized by Zn2+ and the catalytic tyrosine is facilitated by a general base. The Zn2+ ion, tyrosine, and tandem histidine residues contribute to transition state stabilization in each deacetylase. Collapse of the tetrahedral intermediate requires a proton donor, and the second histidine of the tandem pair must serve as the general acid due to its proximity to the leaving amino group. Structure-function analysis of substrate specificity, overview
Subunits: dimer (alpha/beta fold. The quaternary structure, i.e. dimer assembly, provides the steric constriction that directs the polyamine substrate specificity of APAH)
Names used: acetylpolyamine amidohydrolase; APAH

Krämer, A.; Herzer, J.; Overhage, J.; Meyer-Almes, F. Substrate specificity and function of acetylpolyamine amidohydrolases from Pseudomonas aeruginosa (2016), BMC Biochem., 17, 4 .
Organisms: Pseudomonas aeruginosa, Pseudomonas aeruginosa 1C, Pseudomonas aeruginosa ATCC 15692, Pseudomonas aeruginosa CIP 104116, Pseudomonas aeruginosa DSM 22644, Pseudomonas aeruginosa JCM 14847, Pseudomonas aeruginosa LMG 12228, Pseudomonas aeruginosa PRS 101
Protein: aphA (Q9I3T5), aphB (Q9I6H0) [Pseudomonas aeruginosa, Pseudomonas aeruginosa 1C, Pseudomonas aeruginosa ATCC 15692, Pseudomonas aeruginosa CIP 104116, Pseudomonas aeruginosa DSM 22644, Pseudomonas aeruginosa JCM 14847, Pseudomonas aeruginosa LMG 12228, Pseudomonas aeruginosa PRS 101]
Substrates and products: acetylcadaverine + H2O -> acetate + cadaverine [Pseudomonas aeruginosa, Pseudomonas aeruginosa ATCC 15692, Pseudomonas aeruginosa 1C, Pseudomonas aeruginosa PRS 101, Pseudomonas aeruginosa DSM 22644, Pseudomonas aeruginosa CIP 104116, Pseudomonas aeruginosa LMG 12228, Pseudomonas aeruginosa JCM 14847]; acetylputrescine + H2O -> acetate + putrescine [Pseudomonas aeruginosa, Pseudomonas aeruginosa ATCC 15692, Pseudomonas aeruginosa 1C, Pseudomonas aeruginosa PRS 101, Pseudomonas aeruginosa DSM 22644, Pseudomonas aeruginosa CIP 104116, Pseudomonas aeruginosa LMG 12228, Pseudomonas aeruginosa JCM 14847]; Boc-Lys-(Ac)-AMC + H2O -> ? [Pseudomonas aeruginosa, Pseudomonas aeruginosa ATCC 15692, Pseudomonas aeruginosa 1C, Pseudomonas aeruginosa PRS 101, Pseudomonas aeruginosa DSM 22644, Pseudomonas aeruginosa CIP 104116, Pseudomonas aeruginosa LMG 12228, Pseudomonas aeruginosa JCM 14847]; Boc-Lys-(Tfa)-AMC + H2O -> ? [Pseudomonas aeruginosa, Pseudomonas aeruginosa ATCC 15692, Pseudomonas aeruginosa 1C, Pseudomonas aeruginosa PRS 101, Pseudomonas aeruginosa DSM 22644, Pseudomonas aeruginosa CIP 104116, Pseudomonas aeruginosa LMG 12228, Pseudomonas aeruginosa JCM 14847]; N1-acetylspermidine + H2O -> spermidine + acetate [Pseudomonas aeruginosa]; N1-acetylspermine + H2O -> spermine + acetate [Pseudomonas aeruginosa, Pseudomonas aeruginosa ATCC 15692, Pseudomonas aeruginosa 1C, Pseudomonas aeruginosa PRS 101, Pseudomonas aeruginosa DSM 22644, Pseudomonas aeruginosa CIP 104116, Pseudomonas aeruginosa LMG 12228, Pseudomonas aeruginosa JCM 14847]
KM: Michelis-Menten kinetics of isozyme APAH1 and APAH2 differ, overview [Pseudomonas aeruginosa]; 0.011 mM for Boc-Lys-(Tfa)-AMC (pH 8.0, 30°C) [Pseudomonas aeruginosa]; 0.022 mM for Boc-Lys-(Ac)-AMC (pH 8.0, 30°C) [Pseudomonas aeruginosa]; 0.084 mM for Boc-Lys-(Tfa)-AMC (pH 8.0, 30°C) [Pseudomonas aeruginosa]; 0.223 mM for Boc-Lys-(Ac)-AMC (pH 8.0, 30°C) [Pseudomonas aeruginosa]; 0.284 mM for Acetylcadaverine (pH 8.0, 30°C) [Pseudomonas aeruginosa]; 0.411 mM for acetylputrescine (pH 8.0, 30°C) [Pseudomonas aeruginosa]; 0.465 mM for Acetylcadaverine (pH 8.0, 30°C) [Pseudomonas aeruginosa]; 0.503 mM for acetylputrescine (pH 8.0, 30°C) [Pseudomonas aeruginosa]
Function: the amino acids involved in the catalytic mechanism are Y312, H142, H143, D178, N185 [Pseudomonas aeruginosa]
Variants: construction of a gene disruption transposon mutant strain OMEGAPA0321. The mutation leads to only minor effects on growth of the strains on polyamines [Pseudomonas aeruginosa]; construction of a gene disruption transposon mutant strain OMEGAPA1409. The mutation leads to only minor effects on growth of the strains on polyamines [Pseudomonas aeruginosa]
pH optimum: 8 (assay at) [Pseudomonas aeruginosa]
Temperature optimum: 30 °C (assay at) [Pseudomonas aeruginosa]
Cloning: gene PA0321, sequence comparisons [Pseudomonas aeruginosa]; gene PA1409, sequence comparisons [Pseudomonas aeruginosa]
Names used: acetylpolyamine amidohydrolase [Pseudomonas aeruginosa]; APAH [Pseudomonas aeruginosa]; APAH1 [Pseudomonas aeruginosa]; APAH2 [Pseudomonas aeruginosa]; AphA [Pseudomonas aeruginosa]; AphB [Pseudomonas aeruginosa]; PA0321 [Pseudomonas aeruginosa]; PA1409 [Pseudomonas aeruginosa]